# Ketol-acid reductoisomerase (ilvC, b3774, UniProt P05793); also called Acetohydroxy-acid isomeroreductase, Alpha-keto-beta-hydroxylacil reductoisomerase

Organism: Escherichia coli K-12 MG1655
EC: 1.1.1.86
General function: Involved in oxidation-reduction process
Specific function: (R)-2,3-dihydroxy-3-methylbutanoate + NADP(+) = (S)-2-hydroxy-2-methyl-3-oxobutanoate + NADPH

## Pathways
Pantothenate and CoA biosynthesis (PW000828); Secondary Metabolites: Valine and I-leucine biosynthesis from pyruvate (PW000978); Valine Biosynthesis (PW000812); isoleucine biosynthesis (PW000818); Metabolic pathways (eco01100); Pantothenate and CoA biosynthesis (ec00770); Valine, leucine and isoleucine biosynthesis (ec00290)

## Reactions
2-dehydropantoate + NADPH + Hydrogen ion + 2-Dehydropantoate => NADP + (R)-pantoate + (R)-Pantoate

## Metabolites
(R) 2,3-Dihydroxy-3-methylvalerate; (R)-2,3-Dihydroxy-isovalerate; (R)-3-Hydroxy-3-methyl-2-oxopentanoate; (R)-Pantoate; (S)-2-Acetolactate; 2,3-Dihydroxyisovaleric acid; 2-Aceto-2-hydroxy-butyrate; 2-Acetolactate; 2-Dehydropantoate; 3-Hydroxy-3-methyl-2-oxobutanoic acid; Hydrogen ion; NADP; NADPH

## Gene Ontology
Function: binding; catalytic activity; ketol-acid reductoisomerase activity; NADP or NADPH binding; nucleotide binding; oxidoreductase activity; oxidoreductase activity, acting on CH-OH group of donors; oxidoreductase activity, acting on the CH-OH group of donors, NAD or NADP as acceptor
Process: branched chain family amino acid biosynthetic process; cellular amino acid and derivative metabolic process; cellular amino acid biosynthetic process; cellular amino acid metabolic process; cellular metabolic process; metabolic process; oxidation reduction

## References
PMID 9278503, PMID 1379743, PMID 16738553, PMID 9298646, PMID 3003115